N-(1-deoxy-D-fructos-1-yl)-6-aminohexanoate (cpd46335) in ModelSEED biochemistry

formula C12H23NO7, charge 0, mass 293.316; SMILES O=C([O-])CCCCC[NH2+]CC(=O)[C@@H](O)[C@H](O)[C@H](O)CO; InChIKey HORCTLJYNYMSOF-YUSALJHKSA-N

Synonyms: epsilon-(1-deoxyfructosyl) aminocaproic acid

MetaCyc CPD-25251

Consumed in:
- H2O + O2 + N-(1-deoxy-D-fructos-1-yl)-6-aminohexanoate => H2O2 + H+ + 6-Oxohexanoate + (1-deoxy-D-fructos-1-yl)amine (rxn58604)
- O2 + N-(1-deoxy-D-fructos-1-yl)-6-aminohexanoate => H2O2 + H+ + (6E)-6-{[(3S,4R,5R)-3,4,5,6-tetrahydroxy-2-oxohexyl]imino}hexanoate (rxn60268)